piperacetazine
Homo sapiens, Comparative Toxicogenomics Database, MeSH C067601

Piperacetazine results in decreased activity of protein:
- KCNH2 (PMID 28551711)
